reductive acetyl coenzyme A pathway

Organism: Mycoplasma genitalium G37
Source: MgenCyc 16.0

Identifier: CODH_PWY
Pathway class: Pathway
